One subsystem of Curated model of A. baumannii ATCC 19606 (BioModels MODEL2406250008), a genome-scale metabolic model of Acinetobacter baumannii ATCC 19606 = CIP 70.34 = JCM 6841: 12 reactions and 3 genes.

1. 4-Carboxymethylenebut-2-en-4-olide lactonohydrolase, EC 3.1.1.45
   H2O + cis-4-Carboxymethylenebut-2-en-4-olide ⇌ 2-Maleylacetate  (cytoplasm)
   Genes: PROKKA_02933

2. 4-carboxymethylenebut-2-en-4-olide lactonohydrolase, EC 3.1.1.45
   H2O + trans-4-Carboxymethylenebut-2-en-4-olide ⇌ 2-Maleylacetate  (cytoplasm)
   Genes: PROKKA_02933

3. 4-Chlorocatechol + Oxygen REVERSIBLE_RXN_SIGN 3-Chloro-cis,cis-muconate 4-Chlorocatechol + Oxygen, EC 1.13.11.1
   Oxygen + 4-Chlorocatechol ⇌ 3-Chloro-cis,cis-muconate  (cytoplasm)
   Genes: PROKKA_02785

4. 3-Chloro-cis,cis-muconate REVERSIBLE_RXN_SIGN Protoanemonin + Hydrochloric acid + CO2 3-Chloro-cis,cis-muconate, EC 5.5.1.1
   3-Chloro-cis,cis-muconate ⇌ CO2 + Hydrochloric acid + Protoanemonin  (cytoplasm)
   Genes: PROKKA_02787

5. Protoanemonin lactonohydrolase, EC 3.1.1.45
   H2O + Protoanemonin ⇌ cis-Acetylacrylate  (cytoplasm)
   Genes: PROKKA_02933

6. Glycolate permease, EC 3.8.1.2, 3.8.1.3
   External Glycolate [extracellular] ⇌ Glycolate [cytoplasm]

7. cis-2-Chloro-4-carboxymethylenebut-2-en-1,4-olide + H2O REVERSIBLE_RXN_SIGN 2-Chloromaleylacetate cis-2-Chloro-4-carboxymethylenebut-2-en-1,4-olide + H2O, EC 3.1.1.45
   H2O + cis-2-Chloro-4-carboxymethylenebut-2-en-1,4-olide ⇌ 2-Chloromaleylacetate  (cytoplasm)
   Genes: PROKKA_02933

8. catechol:oxygen 1,2-oxidoreductase, EC 1.13.11.1
   Oxygen + 3,4,6-Trichlorocatechol ⇌ 2,3,5-Trichloro-cis,cis-muconate  (cytoplasm)
   Genes: PROKKA_02785

9. 4-carboxymethylenebut-2-en-4-olide lactonohydrolase, EC 3.1.1.45
   H2O + 2,5-Dichloro-carboxymethylenebut-2-en-4-olide ⇌ 2,5-Dichloro-4-oxohex-2-enedioate  (cytoplasm)
   Genes: PROKKA_02933

10. catechol:oxygen 1,2-oxidoreductase, EC 1.13.11.1
   Oxygen + 3-Chlorocatechol ⇌ 2-Chloro-cis,cis-muconate  (cytoplasm)
   Genes: PROKKA_02785

11. tetrachlorocatechol:oxygen 1,2-oxidoreductase, EC 1.13.11.1
   Oxygen + Tetrachlorocatechol ⇌ Tetrachloro-cis,cis-muconate  (cytoplasm)
   Genes: PROKKA_02785

12. 2,3,5-trichlorodienelactone lactonohydrolase, EC 3.1.1.45
   H2O + 2,3,5-Trichlorodienelactone ⇌ 2,3,5-Trichloromaleylacetate  (cytoplasm)
   Genes: PROKKA_02933

Genes: PROKKA_02933, PROKKA_02785, PROKKA_02787

Subsystem: Chlorocyclohexane and chlorobenzene degradation